Protein: ITPR1 (inositol 1,4,5-trisphosphate receptor type 1)
Species: Homo sapiens
Database: PhosphoSitePlus regulatory sites
Protein type: Channel, calcium; Channel, ligand-gated; Membrane protein, integral; Membrane protein, multi-pass
UniProt: Q14643

Modified sites with a known effect (3):
- Y353 phosphorylation: NAQEKMVySLVSVPE | domain MIR | function: activity, induced; receptor desensitization, altered | process: transcription, altered | other binding: Other (effect not reported) | PMID 14761954; 18056410
- T800 phosphorylation: RDPQEQVtPVKYARL | function: molecular association, regulation | process: exocytosis, induced | other binding: Other (induced) | note: enhances IP3 binding to IP3R1, and calcium release | PMID 16237118
- S1598 phosphorylation: RNAARRDsVLAASRD | function: molecular association, regulation | protein binding: Calmodulin (disrupted) | note: regulates calcium dependent binding | PMID 17696464
